Orlistat
Rattus norvegicus, Comparative Toxicogenomics Database, MeSH D000077403

Orlistat results in decreased activity of protein:
- Napepld (PMID 16466961)
- Pnliprp2 (PMID 9822688)

Orlistat results in increased expression of mRNA:
- Il10 (PMID 32450208)

Interactions in context:
- Orlistat inhibits the reaction [Dietary Fats results in decreased expression of ADIPOQ protein] (PMID 25087745)
- Orlistat inhibits the reaction [Dietary Fats results in increased expression of BAX mRNA] (PMID 32450208)
- Orlistat inhibits the reaction [Dietary Fats results in decreased expression of BCL2 mRNA] (PMID 32450208)
- Orlistat inhibits the reaction [Dietary Fats results in increased expression of CASP3 mRNA] (PMID 32450208)
- Orlistat inhibits the reaction [Dietary Fats results in increased expression of CASP8 mRNA] (PMID 32450208)
- Orlistat inhibits the reaction [Dietary Fats results in increased expression of CASP9 mRNA] (PMID 32450208)
- Orlistat inhibits the reaction [Dietary Fats results in decreased activity of CAT protein] (PMID 25087745)
- Orlistat inhibits the reaction [Dietary Fats results in decreased expression of CAT mRNA] (PMID 32450208)
- Orlistat inhibits the reaction [Dietary Fats results in decreased expression of CAT protein] (PMID 32450208)
- Orlistat inhibits the reaction [[Corn Oil co-treated with (5'-(4-amino-7,7-dimethyl-2-trifluoromethyl-7H-pyrimido(4,5-b)(1,4)oxazin-6-yl)-2',3'-dihydrospiro(cyclohexane-1,1'-inden)-4-yl)acetic acid] results in increased activity of GPT protein] (PMID 29479035)
- Orlistat inhibits the reaction [Dietary Fats results in decreased expression of GPX1 mRNA] (PMID 32450208)
- Orlistat inhibits the reaction [Dietary Fats results in decreased expression of GSR protein] (PMID 32450208)
- Orlistat inhibits the reaction [Dietary Fats results in increased expression of HMGCR protein] (PMID 25087745)
- Orlistat inhibits the reaction [Dietary Fats results in increased expression of IL1B mRNA] (PMID 32450208)
- Orlistat inhibits the reaction [Dietary Fats results in increased expression of INS1 protein] (PMID 25087745)
- Orlistat inhibits the reaction [Dietary Fats results in decreased expression of LCAT protein] (PMID 25087745)
- Orlistat inhibits the reaction [Dietary Fats results in increased expression of LEP protein] (PMID 25087745)
- Orlistat inhibits the reaction [Dietary Fats results in decreased expression of LPL protein] (PMID 25087745)
- Orlistat inhibits the reaction [Dietary Fats results in decreased expression of NFE2L2 mRNA] (PMID 32450208)
- Orlistat inhibits the reaction [Dietary Fats results in increased expression of NOS2 mRNA] (PMID 32450208)
- Orlistat inhibits the reaction [Dietary Fats results in increased expression of NOS2 protein] (PMID 32450208)
- Orlistat inhibits the reaction [Taurocholic Acid results in increased activity of PNLIP protein] (PMID 11668201)
- Orlistat inhibits the reaction [Isoproterenol results in increased phosphorylation of PRKAA1 protein] (PMID 19167487)
- Orlistat inhibits the reaction [Dietary Fats results in increased expression of RELA mRNA] (PMID 32450208)
- Orlistat inhibits the reaction [Dietary Fats results in increased expression of TNF mRNA] (PMID 32450208)
- Orlistat inhibits the reaction [Dietary Fats results in increased expression of TP53 mRNA] (PMID 32450208)

Effects on cell and tissue processes:
- Orlistat results in decreased cell death, in Intestines (PMID 18263716)
- Orlistat inhibits the reaction [Dietary Fats results in decreased cell redox homeostasis], in Testis (PMID 32450208)
- Orlistat inhibits the reaction [[Dietary Fats results in decreased cell redox homeostasis] which results in decreased abundance of Antioxidants], in Testis (PMID 32450208)
- Orlistat inhibits the reaction [Dietary Fats results in decreased cholesterol homeostasis], in Serum (PMID 32450208)
- Orlistat inhibits the reaction [[Dietary Fats results in decreased cholesterol homeostasis] which results in decreased abundance of Cholesterol, HDL], in Serum (PMID 32450208)
- Orlistat inhibits the reaction [[Dietary Fats results in decreased cholesterol homeostasis] which results in increased abundance of Cholesterol, LDL], in Serum (PMID 32450208)
- Orlistat inhibits the reaction [Dietary Fats results in decreased glutathione biosynthetic process], in Liver (PMID 25087745)
- Orlistat inhibits the reaction [Dietary Fats results in decreased glutathione peroxidase activity], in Liver (PMID 25087745)
- Orlistat inhibits the reaction [[Dietary Fats results in increased negative regulation of transferase activity] which results in decreased glutathione transferase activity], in Testis (PMID 32450208)
- Orlistat inhibits the reaction [Carbachol affects inhibitory postsynaptic potential], in Mesencephalon (PMID 18678620)
- Orlistat inhibits the reaction [Dietary Fats results in increased lipid oxidation], in Testis (PMID 32450208)
- Orlistat inhibits the reaction [[Dietary Fats results in increased lipid oxidation] which results in increased abundance of Malondialdehyde], in Testis (PMID 32450208)
- Orlistat inhibits the reaction [Dietary Fats results in increased negative regulation of glutathione peroxidase activity], in Testis (PMID 32450208)
- Orlistat inhibits the reaction [Dietary Fats results in increased negative regulation of morphogenesis of an epithelium], in Seminiferous Epithelium (PMID 32450208)
- Orlistat inhibits the reaction [Dietary Fats results in increased negative regulation of superoxide dismutase activity], in Testis (PMID 32450208)
- Orlistat inhibits the reaction [Dietary Fats results in increased negative regulation of transferase activity], in Testis (PMID 32450208)
- Orlistat inhibits the reaction [Dietary Fats results in decreased spermatogenesis], in Seminiferous Tubules (PMID 32450208)
- Orlistat inhibits the reaction [Dietary Fats results in decreased superoxide dismutase activity], in Liver (PMID 25087745)
- Orlistat inhibits the reaction [Dietary Fats results in decreased tissue morphogenesis], in Seminiferous Tubules (PMID 32450208)
- Orlistat inhibits the reaction [Dietary Fats results in decreased triglyceride homeostasis], in Serum (PMID 32450208)
- Orlistat inhibits the reaction [[Dietary Fats results in decreased triglyceride homeostasis] which results in increased abundance of Triglycerides], in Serum (PMID 32450208)
